Contribution of the Nrf2 Pathway on Oxidative Damage and Mitochondrial Failure in Parkinson and Alzheimer’s Disease
Contribution of the Nrf2 Pathway on Oxidative Damage and Mitochondrial Failure in Parkinson and Alzheimer’s Disease. Francisca Villavicencio Tejo, et al. Antioxidants (Basel). 2021 Jul;10(7):1069. PMC8301100, F2

Contribution of the Nrf2 pathway to the pathogenesis of Parkinson’s disease and Alzheimer’s Disease. In PD, an increase in the dopamine release could affect mitochondrial function, producing an increase in ROS levels affecting Nrf2 activity and the response against the oxidative damage. Additionally, the decrease in Parkin and PINK expression levels shown in PD could affect mitochondrial function, inducing depolarization, fragmentation, respiratory deficiency, and ATP reduction. These changes will affect synaptic function, contributing to neurodegeneration and cognitive impairment present in PD. In AD, the GSK-3β protein, which is a kinase that promotes the anomalous phosphorylation of tau protein, promotes Nrf2 degradation by proteasome activity through the Fyn’s phosphorylation. Additionally, during AD, activated GSK-3β induces tau hyperphosphorylation, which could affect mitochondrial function. Later on, the accumulation of pathological forms of tau could lead to the formation of neurofibrillary tangles (NFTs), which is considered a hallmark in AD.

Automatic matches of the figure's words to Homo sapiens gene names (unchecked): PINK1, GSK3B, FYN
Automatic matches of the figure's words to Mus musculus gene names (unchecked): Pink1, 106821731, Fyn
